Betulin (cpd05525) in ModelSEED biochemistry

formula C30H50O2, charge 0, mass 442.0; SMILES C=C(C)[C@@H]1CC[C@]2(CO)CC[C@]3(C)[C@H](CC[C@@H]4[C@@]5(C)CC[C@H](O)C(C)(C)[C@@H]5CC[C@]43C)[C@@H]12; InChIKey FVWJYYTZTCVBKE-ROUWMTJPSA-N

Synonyms: betuline; betulinol; betulol; trochol

KEGG C08618; MetaCyc CPD-14491

Formed in:
- O2 + Lupeol + Reduced flavin <=> H2O + H+ + Betulin + Flavin (rxn42857)
Consumed in:
- O2 + Betulin + Reduced flavin <=> 2 H2O + H+ + Flavin + betulin aldehyde (rxn48065)